Tnfrsf25 (MGI:MGI:1934667)
GO-CAM causal activity model. Organism: Mus musculus.

Other statements:
- Tnfrsf25 (located in plasma membrane) [sequence orthology: PMID 11911831]